Histidine in Faecalibacterium prausnitzii
Subsystem of OptFlux repository model iFap484, a genome-scale metabolic model of Faecalibacterium prausnitzii. It holds 8 reactions and 8 genes.

reaction | equation | compartment | EC | gene rule | PMID
ATP phosphoribosyltransferase | ATP_C10H16N5O13P3 + 5-Phospho-alpha-D-ribose 1-diphosphate_C5H13O14P3 => Diphosphate_H4O7P2 + 1-(5-Phosphoribosyl)-ATP_C15H25N5O20P4 | cytosol | 2.4.2.17 | FAEPRAA2165_00489 | -
phosphoribosyl-ATP pyrophosphatase | H2O_H2O + 1-(5-Phosphoribosyl)-ATP_C15H25N5O20P4 => H+ + Diphosphate_H4O7P2 + 1-(5-Phosphoribosyl)-AMP_C15H23N5O14P2 | cytosol | 3.6.1.31 | FAEPRAA2165_00481 | -
phosphoribosyl-AMP cyclohydrolase | H2O_H2O + 1-(5-Phosphoribosyl)-AMP_C15H23N5O14P2 => 1-(5-Phosphoribosyl)-5-[(5-phosphoribosylamino)methylideneamino]imidazole-4-carboxamide_C15H25N5O15P2 | cytosol | 3.5.4.19 | FAEPRAA2165_00481 | -
1-(5-phosphoribosyl)-5-[(5-phosphoribosylamino)methylideneamino)imidazole-4-carboxamide isomerase | 1-(5-Phosphoribosyl)-5-[(5-phosphoribosylamino)methylideneamino]imidazole-4-carboxamide_C15H25N5O15P2 <=> 5-[(5-phospho-1-deoxyribulos-1-ylamino)methylideneamino]-1-(5-phosphoribosyl)imidazole-4-carboxamide_C15H25N5O15P2 | cytosol | 5.3.1.16 | FAEPRAA2165_00483 | -
Imidazole-glycerol-3-phosphate synthase | L-Glutamine_C5H10N2O3 + 5-[(5-phospho-1-deoxyribulos-1-ylamino)methylideneamino]-1-(5-phosphoribosyl)imidazole-4-carboxamide_C15H25N5O15P2 => H+ + L-Glutamate_C5H9NO4 + 5-Amino-1-(5-Phospho-D-ribosyl)imidazole-4-carboxamide_C9H15N4O8P + D-erythro-1-(Imidazol-4-yl)glycerol 3-phosphate_C6H11N2O6P | cytosol | 2.4.2.-, 4.1.3.-, 4.3.2. | FAEPRAA2165_00482 and FAEPRAA2165_00484 | -
histidinol-phosphate transaminase | L-Glutamate_C5H9NO4 + 3-(Imidazol-4-yl)-2-oxopropyl phosphate_C6H9N2O5P => 2-Oxoglutarate_C5H6O5 + L-Histidinol phosphate_C6H12N3O4P | cytosol | 2.6.1.9 | FAEPRAA2165_00486 | -
histidinol-phosphatase | H2O_H2O + L-Histidinol phosphate_C6H12N3O4P => Phosphate_H3O4P + L-Histidinol_C6H11N3O | cytosol | 3.1.3.15 | FAEPRAA2165_00480 | -
imidazoleglycerol-phosphate dehydratase | D-erythro-1-(Imidazol-4-yl)glycerol 3-phosphate_C6H11N2O6P => H2O_H2O + 3-(Imidazol-4-yl)-2-oxopropyl phosphate_C6H9N2O5P | cytosol | 4.2.1.19 | FAEPRAA2165_00485 | -

Genes: FAEPRAA2165_00489, FAEPRAA2165_00481, FAEPRAA2165_00483, FAEPRAA2165_00482, FAEPRAA2165_00484, FAEPRAA2165_00485, FAEPRAA2165_00486, FAEPRAA2165_00480